# LacR regulon

Organism: Bacillus subtilis 168
Source: DBTBS 4.1
Positions: relative to the transcription start

lacA seems to be in an operon started from yvfK; lacR exists immediately upstream of yvfK. Negative regulator

Repressed targets (2):
Operon yvfKLM-lacA-yvfO
  - lacA: Daniel RA, et al. (1997): DB
  - yvfO

Factor type: LacI
